sphingolipid biosynthesis (mammals)

Source: MetaCyc pathway diagram

Processes:
1. ser + palmitoyl-CoA + H+ => 3-dehydrosphinganine + coenzyme A + CO2
   catalysed by: serine palmitoyltransferase (needs or is activated by PLP) (inhibited by L-cycloserine, 3-chloro-L-alanine); serine palmitoyltransferase (YMR296C, YDR062W); serine palmitoyltransferase IA (SPTLC2, SPTLC1, serine palmitoyltransferase small subunit A); serine palmitoyltransferase (serine palmitoyltransferase subunit LCB1, serine palmitoyltransferase subunit LCB2); serine palmitoyltransferase IIA (SPTLC3, SPTLC1, serine palmitoyltransferase small subunit A)
2. 3-dehydrosphinganine + H+ + NADPH => D-erythro-sphinganine + NADP+
   catalysed by: YBR265W; 3-ketodihydrosphinganine reductase [endoplasmic reticulum membrane]; FVT-1 [extracellular region]; 3-ketosphinganine reductase
3. an acyl-CoA + D-erythro-sphinganine => a dihydroceramide + coenzyme A + H+
   catalysed by: ceramide synthase; sphinganine N-acyltransferase; UOG-1
4. 2 H+ + a dihydroceramide + 2 a ferrocytochrome b5 + O2 => 2 a ferricytochrome b5 + a sphingosine ceramide + 2 H2O
   catalysed by: sphingolipid 4-desaturase; sphingolipid 4-desaturase 1 [endoplasmic reticulum]
5. a phosphatidylcholine + a sphingosine ceramide => a 1,2-diacyl-sn-glycerol + an N-acyl-sphingosylphosphorylcholine
   catalysed by: SMS1; sphingomyelin synthase 2
6. H2O + an N-acyl-sphingosylphosphorylcholine => H+ + a sphingosine ceramide + phosphocholine
7. an N-acyl-sphingosylphosphorylcholine + H2O => sphingosylphosphorylcholine + a fatty acid
   catalysed by: sphingomyelin deacylase

Identifier: PWY-7277
